Relations of Homo sapiens CBFA2T3 in Comparative Toxicogenomics Database, through Pathway Commons
Pathway Commons computed the links between genes from records about chemicals. Many just mean that two genes share a chemical or a treatment in the cited papers.

CBFA2T3 has its expression controlled by PPARA [PMID 19710929].
CBFA2T3 is affected by 17beta-estradiol [PMID 23019147]; Aflatoxin B2 alpha [PMID 30157460]; Arsenic [PMID 25304211]; N(alpha)-methyl-L-tryptophan [PMID 31054353]; Resveratrol [PMID 23557933]; S-(1,2-dichlorovinyl)-L-cysteine [PMID 35811015]; aflatoxin B1 [PMID 30157460]; all-trans-retinoic acid [PMID 33167477]; benzo[a]pyrene [PMID 20064835, 22316170, 27901495, 30157460]; benzo[e]pyrene [PMID 30157460]; bisphenol A [PMID 25181051, 31601247, 32156529, 34947998, 36232920]; butanal [PMID 26079696]; cadmium atom [PMID 24376830]; diethylstilbestrol [PMID 19371625]; fulvestrant [PMID 31601247]; genistein [PMID 19371625, 23019147]; lipopolysaccharide [PMID 35811015]; methapyrilene [PMID 30157460]; ozone [PMID 35430440]; pentanal [PMID 26079696]; pirinixic acid [PMID 19710929]; rotenone [PMID 29955902]; sunitinib [PMID 31533062]; valproic acid [PMID 25979313]; zearalenone [PMID 19371625].